Organism: Rattus norvegicus
Source: CORUM
Cell line: brain
Purification: coimmunoprecipitation
Reference: PMID 15141163

Subunits (2):
- Adrb2 (adrenoceptor beta 2): Beta-2 adrenergic receptor
- Akap5 (A-kinase anchoring protein 5): A-kinase anchor protein 5

Complex: beta2AR-AKAP79/150 complex
Beta2AR constitutively recruits AKAP79, which enables the targeting of AKAP79 to the channel (PMID:10753752).AKAP79 associates with beta2AR via the third intracellular loop and the C-terminus independently (PMID:10753752).
Functions: cation transmembrane transporter activity; cation transport; ion channel activity; G-protein coupled receptor signaling pathway; response to stimulus
